Reaction: H(+) + rutinose + quercetin = rutin + H2O
Mass and charge balanced.

The same reaction in each source database:
- MetaCyc: rutin + H2O => quercetin + rutinose
- ModelSEED: H2O + Rutin = Quercetin + Rutinose

Names: rutinase; RXN-12530.c; RXN-12530.e
EC numbers: 3.2.1; 3.2.1.-
Source identifiers: MetaCyc RXN-12530, ModelSEED rxn22972, ModelSEED rxn22973
MetaNetX MNXR117611
